Relations of Homo sapiens HSP90B1 in Comparative Toxicogenomics Database, through Pathway Commons
Gene-to-gene relations here were derived automatically, often by joining two papers through a shared chemical. They need not mean that one gene acts on the other.

HSP90B1 has its expression controlled by ESR1 [PMID 19269315]; HSPA5 [PMID 16204082]; TGFB1 [PMID 30165855].
HSP90B1 has its state changed by AGL [PMID 24700805, 24802182]; AHR [PMID 8738555, 24802182]; ATOX1 [PMID 14534351, 32278528]; ATP7A [PMID 11350187, 14534351, 14985339, 15467011, 15923132, 21336677 and 5 more]; ATP7B [PMID 14534351, 16549536, 24368744, 24522273, 32278528]; CLDN3 [PMID 14534351, 23053666]; CLDN4 [PMID 14534351, 23053666]; DEK [PMID 24802182, 28558019]; ESR1 [PMID 24802182, 31520823]; FAM66C [PMID 24802182, 34418280]; FGF21 [PMID 15902306, 24802182]; FLOT1 [PMID 22669515, 25895662]; FLOT2 [PMID 22669515, 25895662]; G3BP1 [PMID 24802182, 35945655]; HNF1B [PMID 24802182, 32623698]; IGF1 [PMID 24802182, 29330302]; INS [PMID 3511099, 7956951, 8725009, 8895337, 9589670, 11162573 and 20 more]; KCND2 [PMID 24802182, 34418280]; LPL [PMID 20628023, 24802182]; MIR23B [PMID 24802182, 34418280]; MTHFR [PMID 14534351, 24583748]; NAT2 [PMID 24802182]; NR0B2 [PMID 22062806, 24802182]; NR1I2 [PMID 24204015, 24802182, 26616219]; NUPR1 [PMID 16822955, 24802182].
HSP90B1 has its state changed by OGA; PKM [PMID 22574221, 24802182]; PON2 [PMID 16185677, 24802182]; PPARA [PMID 20404010, 24802182]; PPARG [PMID 24802182, 32623698]; RBP4 [PMID 24802182, 31228551]; RETN [PMID 14671216, 24802182]; RNASEL [PMID 24651439, 24802182]; SCO1 [PMID 14534351, 21563821]; SCO2 [PMID 14534351, 21563821, 23345593]; SELENBP1 [PMID 14534351, 23720494]; SGK2 [PMID 24204015, 24802182]; SLC2A1 [PMID 21265952, 23615963, 24802182]; SLC31A1 [PMID 14534351, 25594011, 32278528]; SLC31A2 [PMID 14534351, 24522273]; SLC5A1 [PMID 23927891, 24802182]; SMIM1 [PMID 14534351, 23720494]; TNF [PMID 7956951, 20943792, 24802182]; YWHAZ [PMID 24802182, 35945655].
HSP90B1 is affected by 17beta-estradiol [PMID 16192472, 16514628, 17823450, 19269315, 30165855]; 17beta-hydroxy-5alpha-androstan-3-one [PMID 29581250]; 2,3,7,8-tetrachlorodibenzodioxine [PMID 21998131]; 2-deoxy-D-glucose [PMID 31022492]; 2-palmitoylglycerol [PMID 37199045]; 4,4'-sulfonyldiphenol [PMID 34186270]; 5-(N,N-hexamethylene)amiloride [PMID 19302589]; Arsenic Trioxide [PMID 19364129, 20458559, 21145380, 26976014, 27638049]; Bisphenol B [PMID 34186270]; Chitosamine [PMID 15618547]; Copper [PMID 30911355]; Cuprizon [PMID 34122009]; Dienochlor [PMID 16884889]; Dithiothreitol [PMID 34244458]; Glucosamine [PMID 15618547]; Glucose [PMID 24802182]; L-BMAA [PMID 27748814]; N(alpha)-methyl-L-tryptophan [PMID 31054353]; N-acetyl-L-cysteine [PMID 25950987]; N-methyl-4-phenylpyridinium [PMID 24675778, 24810058]; N-methyl-N'-nitro-N-nitrosoguanidine [PMID 12634122]; Resveratrol [PMID 19167446]; Rosiglitazone [PMID 19556978]; Selenium [PMID 19244175]; U0126 [PMID 12710931].
HSP90B1 is affected by Vitamin E [PMID 19244175]; Zinc deficiency [PMID 22171008]; actinomycin D [PMID 34244458]; afimoxifene [PMID 16514628]; all-trans-retinoic acid [PMID 15498508]; aristolochic acid A [PMID 33212167]; arsenite(3-) [PMID 23974009]; azoxystrobin [PMID 33512557]; benzatropine [PMID 34122009]; benzo[a]pyrene diol epoxide I [PMID 26238291]; beta-naphthoflavone [PMID 32858204]; bisphenol A [PMID 19269315, 20170705, 20219716, 21705745, 21786754, 30903817 and 2 more]; bisphenol F [PMID 34186270]; cadmium atom [PMID 8378928, 16439709, 16440303, 33040242]; cadmium dichloride [PMID 16440303, 17464326, 18086661, 18636176, 20071421, 23828170 and 1 more]; caffeic acid [PMID 19442820]; caffeine [PMID 35688186]; cannabidiol [PMID 28025562, 31699976]; capsaicin [PMID 18991268]; chelator [PMID 30911355]; chloropicrin [PMID 26352163]; copper(II) sulfate [PMID 17464326, 19549813, 20599845]; coumestrol [PMID 19167446]; curcumin [PMID 26409325]; cyclosporin A [PMID 19159671, 20106945, 27989131].
HSP90B1 is affected by dicrotophos [PMID 28302478]; diuron [PMID 21551480, 35967413]; dopamine [PMID 24675778]; endosulfan [PMID 16884889]; enzyme inhibitor [PMID 23301498]; ethyl methanesulfonate [PMID 23649840]; fenpyroximate [PMID 33512557]; fulvestrant [PMID 16514628]; geldanamycin [PMID 8617772]; genistein [PMID 26865667]; imidacloprid [PMID 16884889]; iron dichloride [PMID 35984750]; isotretinoin [PMID 20436886]; ivermectin [PMID 32959892]; methomyl [PMID 16271832]; methyl methanesulfonate [PMID 23649840]; methylmercury chloride [PMID 17961207, 23103053, 28001369, 31330229]; methylparaben [PMID 31745603]; p-methoxyphenol [PMID 19269315]; paracetamol [PMID 22230336, 26690555, 33387578]; picoxystrobin [PMID 33512557]; poly(propyleneimine) analog [PMID 16308212]; potassium dichromate [PMID 18332044]; quercetin [PMID 15221776]; raloxifene hydrochloride [PMID 16514628].
HSP90B1 is affected by ribonucleotide; rotenone [PMID 33512557, 36586010]; silicon dioxide [PMID 25895662]; sodium arsenite [PMID 19822182, 28595984, 34032870]; surfactin peptide [PMID 34850538]; tamibarotene [PMID 15498508]; temozolomide [PMID 31758290]; testosterone enanthate [PMID 17440010]; thapsigargin [PMID 15292203, 16759985, 16920763, 17416481, 19442820, 20071421 and 5 more]; trichostatin A [PMID 28542535]; triterpene [PMID 18422750]; tunicamycin [PMID 15049342, 17416481, 20071420, 20071421, 20477944, 22378314 and 5 more]; vorinostat [PMID 17593366].
HSP90B1 is in a complex with ERBB2.